L-threonine degradation via oxydo-reductase pathway in Caldanaerobacter subterraneus subsp. tengcongensis (strain DSM 15242 / JCM 11007 / NBRC 100824 / MB4) (Thermoanaerobacter tengcongensis)

Class: Amino-acid degradation

Sub-pathway: glycine from L-threonine
Step 1 of 2: L-threonine 3-dehydrogenase, gene tdh (TTE2405), UniProt Q8R7K0, EC 1.1.1.103
  L-threonine + NAD(+) = (2S)-2-amino-3-oxobutanoate + NADH + H(+) [RHEA:13161]
  Cofactors: Zn(2+)
  Location: Cytoplasm
  Function: Catalyzes the NAD(+)-dependent oxidation of L-threonine to 2-amino-3-ketobutyrate.
  Evidence for the pathway: by sequence model
